MNXR174584: Mg2+-ATPase

Reaction: 1-hexadecanoyl-2-(9Z-octadecenoyl)-sn-glycero-3-phospho-(1D-myo-inositol) [side 1] + H(+) [side 2] + ADP [side 2] + phosphate [side 2] = 1-hexadecanoyl-2-(9Z-octadecenoyl)-sn-glycero-3-phospho-(1D-myo-inositol) [side 2] + ATP [side 2] + H2O [side 2]
Mass and charge balanced. Transport between compartments.
Compounds:
- 1-hexadecanoyl-2-(9Z-octadecenoyl)-sn-glycero-3-phospho-(1D-myo-inositol) (MNXM1370752; chebi:72837), C43H80O13P, charge -1, SMILES CCCCCCCC/C=C\CCCCCCCC(=O)O[C@H](COC(=O)CCCCCCCCCCCCCCC)COP(=O)([O-])O[C@@H]1[C@H](O)[C@H](O)[C@@H](O)[C@H](O)[C@H]1O
- H(+) (MNXM1; mnx:PROTON), H, charge 1, SMILES [H+]
- ADP (MNXM40333; chebi:456216), C10H12N5O10P2, charge -3, SMILES NC1=NC=NC2=C1N=CN2[C@@H]1O[C@H](COP(=O)([O-])OP(=O)([O-])[O-])[C@@H](O)[C@H]1O
- phosphate (MNXM9; chebi:43474), HO4P, charge -2, SMILES [H]OP(=O)([O-])[O-]
- ATP (MNXM3; chebi:30616), C10H12N5O13P3, charge -4, SMILES NC1=NC=NC2=C1N=CN2[C@@H]1O[C@H](COP(=O)([O-])OP(=O)([O-])OP(=O)([O-])[O-])[C@@H](O)[C@H]1O
- H2O (WATER; mnx:WATER), H2O, charge 0, SMILES [H]O[H]
EC numbers: 3.6.3.1 (Transferred entry: 7.6.2.1)

The same reaction in each source database:
- ModelSEED rxn18257 (Mg2+-ATPase; 3.6.3.1-RXN.ce.metaexp.CPD-8320_CPD-8320; ATP phosphohydrolase (phospholipid-flipping); aminophospholipid-transporting ATPase; flippase; phospholipid-translocating ATPase): H2O [inside] + ATP [inside] + 1-Hexadecanoyl-2-(9Z-octadecenoyl)-sn-glycero-3-phospho-1'-myo- inositol [inside] = ADP [inside] + Phosphate [inside] + H+ [inside] + 1-Hexadecanoyl-2-(9Z-octadecenoyl)-sn-glycero-3-phospho-1'-myo- inositol [outside]
